Reaction: 15-cis-phytoene:acceptor oxidoreductase (3,4-didehydrolycopene-forming)
KEGG reaction R09703

[Equation]
15-cis-Phytoene + 5 Acceptor <=> 3,4-Dehydrolycopene + 5 Reduced acceptor

[Compounds]
* Acceptor (C00028)
* Reduced acceptor (C00030)
* 15-cis-Phytoene (C05421, C40H64)
* 3,4-Dehydrolycopene (C15867, C40H54)

[Substrate-product pairs]
* 15-cis-Phytoene / 3,4-Dehydrolycopene (RC02613)

[Enzymes]
* phytoene desaturase (3,4-didehydrolycopene-forming) (EC 1.3.99.30)

[Comment]
* 5-step reaction (see R09692+R04787+R04798+R04800+R07518)

[Cross-references]
* RHEA: 30978
